Triosephosphate isomerase (gene TPIA, UniProt A1AI95, HMDBP13290); also called TIM, TPI, Triose-phosphate isomerase

Organism: Escherichia coli APEC O1
EC: 5.3.1.1
Specific function: Involved in the gluconeogenesis. Catalyzes stereospecifically the conversion of dihydroxyacetone phosphate (DHAP) to D-glyceraldehyde-3-phosphate (G3P).
Domains: TIM (PF00121)

Reactions
Glyceraldehyde 3-phosphate = Dihydroxyacetone phosphate (experimental data; R01015)

Pathways
Biosynthesis of amino acids (map01230); Biosynthesis of secondary metabolites (map01110); Carbon metabolism (map01200); Fructose and mannose metabolism (map00051); gluconeogenesis; glycolysis; Glycolysis / Gluconeogenesis (map00010); Inositol phosphate metabolism (map00562); Microbial metabolism in diverse environments (map01120)

Gene Ontology
Biological process: gluconeogenesis; glycolysis
Cellular component: cytoplasm
Molecular function: triose-phosphate isomerase activity

References
PMID 17293413